Reaction: Myristoyl-CoA + Acetyldithio-CoA <-> Coenzyme A + 3-Oxopalmitoyldithio-CoA (SABIO-RK)

Bos taurus: acetyl-CoA C-acyltransferase (EC 2.3.1.16), ACAA2 (Q3T0R7). Source: An acyl-coenzyme A chain length dependent assay for 3-oxoacyl-coenzyme A thiolases employing acetyldithio-coenzyme A (PMID 2048733).
  - Acetyldithio-CoA + Myristoyl-CoA => 3-Oxopalmitoyldithio-CoA + Coenzyme A; tissue liver; concentration(Acetyldithio-CoA) 0.0002 M, Vmax 2.333e-08 mol s^-1 g^-1
Sus scrofa: acetyl-CoA C-acyltransferase (EC 2.3.1.16), LCTHIO (Q9TUF6). Source: An acyl-coenzyme A chain length dependent assay for 3-oxoacyl-coenzyme A thiolases employing acetyldithio-coenzyme A (PMID 2048733).
  - Acetyldithio-CoA + Myristoyl-CoA => Coenzyme A + 3-Oxopalmitoyldithio-CoA; tissue heart; rate law Michaelis-Menten; pH 8.5, 25 °C; Km(Myristoyl-CoA) 6.5e-06 ± 1e-06 M, Vmax 1.567e-06 ± 1.667e-07 mol s^-1 g^-1, concentration(Acetyldithio-CoA) 0.0002 M